Valine, leucine and isoleucine degradation (SABIO-RK pathway)
Class: Amino Acid Metabolism

1. L-Isoleucine + 2-Oxoglutarate <-> L-Glutamate + 3-Methyl-2-oxopentanoate
   branched-chain-amino-acid transaminase (EC 2.6.1.42): Arabidopsis thaliana BCAT3 (Q9M401); Methanococcus aeolicus ilvE (A6UWA0)
   cofactors: Pyridoxal phosphate
2. L-Isoleucine + 2-Oxoglutarate <-> L-Glutamate + (S)-3-Methyl-2-oxopentanoate
   branched-chain-amino-acid transaminase (EC 2.6.1.42): Bacillus anthracis ilvE1 (Q81JD6); Bacillus cereus ilvE (Q84CY6); Bacillus subtilis ilvE (O31461), ilvK (P39576); Rattus norvegicus Bcat1 (P54690)
   activators (+): 1,4-Dithiothreitol
   cofactors: Pyridoxal phosphate
3. L-Leucine + 2-Oxoglutarate <-> L-Glutamate + 4-Methyl-2-oxopentanoate
   branched-chain-amino-acid transaminase (EC 2.6.1.42): Arabidopsis thaliana BCAT4 (Q9LE06), BCAT3 (Q9M401), BCAT2 (Q9M439); Bacillus anthracis ilvE1 (Q81JD6); Bacillus brevis; Bacillus cereus ilvE (Q84CY6); Bacillus subtilis ilvE (O31461), ilvK (P39576); Homo sapiens BCAT2 (O15382), BCAT1 (P54687); Methanococcus aeolicus ilvE (A6UWA0); Rattus norvegicus Bcat1 (P54690)
   aromatic-amino-acid transaminase (EC 2.6.1.57): Bacillus brevis
   aspartate transaminase (EC 2.6.1.1): Bacillus brevis
   methionine transaminase (EC 2.6.1.88): Arabidopsis thaliana BCAT4 (Q9LE06)
   2-aminoadipate transaminase (EC 2.6.1.39): Thermus thermophilus lysN (Q72LL6)
   activators (+): 1,4-Dithiothreitol
   inhibitors (-): Gabapentin
   cofactors: Pyridoxal phosphate
4. L-Valine + 2-Oxoglutarate <-> L-Glutamate + alpha-Ketovaline
   branched-chain-amino-acid transaminase (EC 2.6.1.42): Arabidopsis thaliana BCAT3 (Q9M401); Bacillus anthracis ilvE1 (Q81JD6); Bacillus cereus ilvE (Q84CY6); Bacillus subtilis ilvE (O31461), ilvK (P39576); Homo sapiens BCAT2 (O15382); Methanococcus aeolicus ilvE (A6UWA0); Rattus norvegicus Bcat2 (O35854), Bcat1 (P54690)
   activators (+): 1,4-Dithiothreitol
   cofactors: Pyridoxal phosphate
5. L-Isoleucine + 2-Oxoglutarate <-> L-Glutamate + (R)-2-Oxo-3-methylpentanoate
6. 2-Oxoglutarate + L-3-Amino-isobutanoate <-> L-Glutamate + (S)-Methylmalonate semialdehyde
   (S)-3-amino-2-methylpropionate transaminase (EC 2.6.1.22): Rattus norvegicus
7. 3-Isopropylmalate <-> H2O + 2-Isopropylmaleate
   3-isopropylmalate dehydratase (EC 4.2.1.33): Methanocaldococcus jannaschii leuC (P81291), leuD (Q58673)
8. NAD+ + 3-Isopropylmalate <-> NADH + H+ + 3-Carboxy-4-methyl-2-oxopentanoate
9. (2S,3S)-3-Hydroxy-2-methylbutanoyl-CoA <-> H2O + 2-Methylbut-2-enoyl-CoA
   enoyl-CoA hydratase (EC 4.2.1.17): Homo sapiens ECHS1 (P30084)
10. NAD+ + (2S,3S)-3-Hydroxy-2-methylbutanoyl-CoA <-> NADH + H+ + 2-Methylacetoacetyl-CoA
   3-hydroxy-2-methylbutyryl-CoA dehydrogenase (EC 1.1.1.178): Rattus norvegicus
11. (R)-2,3-Dihydroxy-3-methylbutanoate <-> H2O + alpha-Ketovaline
12. NADP+ + (R)-2,3-Dihydroxy-3-methylbutanoate <-> H+ + NADPH + (R)-3-Hydroxy-3-methyl-2-oxobutanoate
13. ATP + L-Isoleucine + tRNA(Ile) <-> Diphosphate + AMP + L-Isoleucyl-tRNA(Ile)
   isoleucine---tRNA ligase (EC 6.1.1.5): Bacillus subtilis ileS (Q45477); Escherichia coli ileS (P00956); Pseudomonas fluorescens ileS1 (P18330), ileS2 (Q8L1B1); Staphylococcus aureus
   inhibitors (-): Pseudomonic acid
14. ATP + L-Valine + tRNA(Val) <-> Diphosphate + AMP + L-Valyl-tRNA(Val)
   valine---tRNA ligase (EC 6.1.1.9): Escherichia coli valS (P07118); Thermus thermophilus valS (P96142)
   cofactors: Mg2+
15. Protein <-> L-Leucyl-tRNA(Leu)
16. Protein <-> L-Valyl-tRNA(Val)
17. Protein <-> L-Isoleucyl-tRNA(Ile)
18. (R)-2-Methyl-3-oxopropanoyl-CoA <-> Succinyl-CoA
   methylmalonyl-CoA mutase (EC 5.4.99.2): Homo sapiens MMUT (P22033); Propionibacterium freudenreichii subsp. shermanii mutA (P11652), mutB (P11653)
   cofactors: Coenzyme B12
19. (R)-2-Methyl-3-oxopropanoyl-CoA <-> (S)-2-Methyl-3-oxopropanoyl-CoA
   methylmalonyl-CoA epimerase (EC 5.1.99.1): Rattus norvegicus
   cofactors: Co2+
20. H2O + (R)-2-Methyl-3-oxopropanoyl-CoA <-> Coenzyme A + Methylmalonate
21. NAD+ + H2O + L-Leucine <-> NADH + H+ + NH3 + 4-Methyl-2-oxopentanoate
   phenylalanine dehydrogenase (EC 1.4.1.20): Bacillus badius pdh (Q59224); Lysinibacillus sphaericus pdh (P23307); Thermoactinomyces intermedius pdh (P22823)
   valine dehydrogenase (NADP+) (EC 1.4.1.8): Streptomyces fradiae vdh (P40176)
22. L-Leucine <-> (3R)-beta-Leucine
23. L-Leucine + alpha-Ketovaline <-> L-Valine + 4-Methyl-2-oxopentanoate
   branched-chain-amino-acid transaminase (EC 2.6.1.42): Homo sapiens BCAT2 (O15382); Rattus norvegicus Bcat1 (P54690)
   inhibitors (-): Gabapentin
24. H2O + L-Leucine + O2 <-> NH3 + H2O2 + 4-Methyl-2-oxopentanoate
   L-amino-acid oxidase (EC 1.4.3.2): Agkistrodon rhodostoma; Bothriechis schlegelii A0A024BTN9; Bungarus fasciatus A8QL52; Cerastes cerastes P0DQH9; Crotalus durissus cumanensis K9N7B7; Daboia russelii G8XQX1, P0DI90, P86535; Naja kaouthia P0C2D4; Naja oxiana P0DI91; Ophiophagus hannah; Rattus norvegicus Hao2 (Q07523); Trimeresurus purpureomaculatus P0DPS2; Vipera berus berus P0C2D7
   cofactors: FAD
25. 3-Hydroxy-3-methylglutaryl-CoA <-> Acetyl-CoA + Acetoacetate
   hydroxymethylglutaryl-CoA lyase (EC 4.1.3.4): Anas platyrhynchos; Homo sapiens HMGCL (P35914), HMGCLL1 (Q8TB92)
   activators (+): 1,4-Dithiothreitol; Mg2+; Mn2+
   inhibitors (-): Acetyldithio-CoA; S-(4-Carboxy-3-hydroxy-isoamyl)-CoA
   cofactors: Mg2+; Mn2+
26. Coenzyme A + 3-Hydroxy-3-methylglutaryl-CoA <-> H2O + Acetyl-CoA + Acetoacetyl-CoA
   hydroxymethylglutaryl-CoA synthase (EC 2.3.3.10): Enterococcus faecalis mvaS (Q9FD71); Gallus gallus HMGCS1 (P23228); Mus musculus Hmgcs2 (P54869)
   inhibitors (-): Acetyldithio-CoA
27. 3-Hydroxy-3-methylglutaryl-CoA <-> H2O + trans-3-Methylglutaconyl-CoA
   methylglutaconyl-CoA hydratase (EC 4.2.1.18): Homo sapiens AUH (Q13825)
28. Lipoamide + alpha-Ketovaline <-> CO2 + S-(2-Methylpropanoyl)-dihydrolipoamide
29. Lipoamide + 4-Methyl-2-oxopentanoate <-> CO2 + S-(3-Methylbutanoyl)-dihydrolipoamide
30. Lipoamide + 3-Methyl-2-oxopentanoate <-> CO2 + S-(2-Methylbutanoyl)-dihydrolipoamide
31. ATP + Hydrogencarbonate + Propanoyl-CoA <-> ADP + Phosphate + (S)-2-Methyl-3-oxopropanoyl-CoA
   propionyl-CoA carboxylase (EC 6.4.1.3): Homo sapiens PCCA (P05165), PCCB (P05166)
   acetyl-CoA carboxylase (EC 6.4.1.2): Alopecurus myosuroides; Festuca rubra; Zea mays
32. ATP + Hydrogencarbonate + 3-Methylcrotonyl-CoA <-> ADP + Phosphate + trans-3-Methylglutaconyl-CoA
   methylcrotonoyl-CoA carboxylase (EC 6.4.1.4): Pisum sativum; Solanum tuberosum; Zea mays B6SKB7
   activators (+): Mg2+
   inhibitors (-): Acetoacetyl-CoA; Phenylglyoxal
   cofactors: Biotin; Mg2+
33. Pyruvate + (R)-3-Amino-2-methylpropanoate <-> L-Alanine + 2-Methyl-3-oxopropanoate
34. Dihydrolipoamide + 2-Methylpropanoyl-CoA <-> Coenzyme A + S-(2-Methylpropanoyl)-dihydrolipoamide
   dihydrolipoyllysine-residue (2-methylpropanoyl)transferase (EC 2.3.1.168): Bos taurus DBT (P11181)
35. Dihydrolipoamide + 2-Methylbutanoyl-CoA <-> Coenzyme A + S-(2-Methylbutanoyl)-dihydrolipoamide
36. Dihydrolipoamide + 3-Methylbutanoyl-CoA <-> Coenzyme A + S-(3-Methylbutanoyl)-dihydrolipoamide
   dihydrolipoyllysine-residue (2-methylpropanoyl)transferase (EC 2.3.1.168): Bos taurus
37. Methylmalonate + O2.- <-> H2O + O2 + (S)-Methylmalonate semialdehyde
38. 2-Isopropylmalate <-> H2O + 2-Isopropylmaleate
   3-isopropylmalate dehydratase (EC 4.2.1.33): Methanocaldococcus jannaschii leuC (P81291), leuD (Q58673)
39. 3-Hydroxyisovaleryl-CoA <-> H2O + 3-Methylcrotonyl-CoA
   enoyl-CoA hydratase (EC 4.2.1.17): Homo sapiens ECHS1 (P30084)
40. Thiamine diphosphate + (S)-2-Acetolactate <-> Pyruvate + 2-(alpha-Hydroxyethyl)thiamine diphosphate
41. (S)-2-Acetolactate <-> (R)-3-Hydroxy-3-methyl-2-oxobutanoate
42. 2-(alpha-Hydroxyethyl)thiamine diphosphate + 2-Oxobutyrate <-> Thiamine diphosphate + (S)-2-Aceto-2-hydroxybutanoate
43. NADP+ + (R)-2,3-Dihydroxy-3-methylpentanoate <-> H+ + NADPH + (S)-2-Hydroxy-3-methyl-3-oxopentanoate
44. (R)-2,3-Dihydroxy-3-methylpentanoate <-> H2O + (R)-2-Oxo-3-methylpentanoate
45. Riboflavin-5-phosphate + 2-Hydroxyisocaproate <-> 4-Methyl-2-oxopentanoate + Reduced FMN
   (S)-mandelate dehydrogenase (EC 1.1.99.31): Pseudomonas putida mdlB (P20932)
46. O2 + (S)-2-Hydroxyisovalerate <-> H2O2 + alpha-Ketovaline
   (S)-2-hydroxy-acid oxidase (EC 1.1.3.15): Rattus norvegicus Hao2 (Q07523)
47. H2O + 2-Methylmalonyl-CoA <-> Coenzyme A + Methylmalonate
   (S)-methylmalonyl-CoA hydrolase (EC 3.1.2.17): Rattus norvegicus
   acyl-CoA hydrolase (EC 3.1.2.20): Homo sapiens ACOT13 (Q9NPJ3)
   inhibitors (-): Acetyl-CoA; Butanoyl-CoA; Decanoyl-CoA; Glutaryl-CoA; Heptanoyl-CoA; Hexanoyl-CoA; Malonyl-CoA; Nonanoyl-CoA; Octanoyl-CoA; Palmitoyl-CoA; Propanoyl-CoA; Succinyl-CoA; Tridecanoyl-CoA; n-Valeryl-CoA
48. NAD+ + Coenzyme A + 3-Methyl-2-oxopentanoate <-> NADH + H+ + CO2 + 2-Methylbutanoyl-CoA
   dihydrolipoyllysine-residue (2-methylpropanoyl)transferase (EC 1.2.4.4 2.3.1.168): Bos taurus BCKDHA (P11178), DBT (P11181), BCKDHB (P21839); Oryctolagus cuniculus; Rattus norvegicus Bckdha (P11960), Bckdhb (P35738)
   dihydrolipoyl dehydrogenase (EC 1.2.4.4 2.3.1.168 1.8.1.4): Homo sapiens; Rattus norvegicus Bckdha (P11960), Bckdhb (P35738), Dld (Q6P6R2), Dbt (Q99PU6)
   activators (+): Mg2+
   inhibitors (-): 3-Methylbutanoyl-CoA
   cofactors: Thiamine diphosphate
49. L-Valine + (S)-3-Methyl-2-oxopentanoate <-> L-Isoleucine + alpha-Ketovaline
   branched-chain-amino-acid transaminase (EC 2.6.1.42): Homo sapiens BCAT2 (O15382)
50. NAD+ + Coenzyme A + 4-Methyl-2-oxopentanoate <-> NADH + H+ + CO2 + 3-Methylbutanoyl-CoA
   dihydrolipoyllysine-residue (2-methylpropanoyl)transferase (EC 1.2.4.4 2.3.1.168): Bos taurus BCKDHA (P11178), DBT (P11181), BCKDHB (P21839); Oryctolagus cuniculus; Rattus norvegicus Bckdha (P11960), Bckdhb (P35738)
   dihydrolipoyl dehydrogenase (EC 1.2.4.4 2.3.1.168 1.8.1.4): Homo sapiens; Rattus norvegicus Bckdha (P11960), Bckdhb (P35738), Dld (Q6P6R2), Dbt (Q99PU6)
   3-methyl-2-oxobutanoate dehydrogenase (2-methylpropanoyl-transferring) (EC 1.2.4.4): Rattus norvegicus Bckdha (P11960), Bckdhb (P35738)
   dihydrolipoyl dehydrogenase (EC 1.2.4.1 2.3.1.12 1.8.1.4): Sus scrofa DLD (P09623), PDHA1 (P29804)
   activators (+): Mg2+
   inhibitors (-): 3-Methyl-2-oxopentanoate; alpha-Ketovaline
   cofactors: Ca2+; Thiamine diphosphate
51. CO2 + 4-Methyl-2-oxopentanoate <-> 3-Carboxy-4-methyl-2-oxopentanoate
52. NAD+ + Coenzyme A + alpha-Ketovaline <-> NADH + H+ + CO2 + 2-Methylpropanoyl-CoA
   [3-methyl-2-oxobutanoate dehydrogenase (acetyl-transferring)] kinase (EC 2.7.11.4): Homo sapiens
   3-methyl-2-oxobutanoate dehydrogenase (2-methylpropanoyl-transferring) (EC 1.2.4.4): Homo sapiens BCKDHB (P21953); Rattus norvegicus Bckdha (P11960), Bckdhb (P35738)
   dihydrolipoyllysine-residue (2-methylpropanoyl)transferase (EC 1.2.4.4 2.3.1.168): Bos taurus BCKDHA (P11178), DBT (P11181), BCKDHB (P21839); Oryctolagus cuniculus; Rattus norvegicus Bckdha (P11960), Bckdhb (P35738)
   dihydrolipoyl dehydrogenase (EC 1.2.4.4 2.3.1.168 1.8.1.4): Homo sapiens; Rattus norvegicus Bckdha (P11960), Bckdhb (P35738), Dld (Q6P6R2), Dbt (Q99PU6)
   2-oxoisovalerate dehydrogenase (acylating) (EC 1.2.1.25): Homo sapiens BCKDHA (P12694), BCKDHB (P21953)
   activators (+): Mg2+
   inhibitors (-): 3-Methyl-2-oxopentanoate; 3-Methylbutanoyl-CoA; 4-Methyl-2-oxopentanoate
   cofactors: Thiamine diphosphate
53. L-Valine + alpha-Ketovaline <-> L-Valine + alpha-Ketovaline
   branched-chain-amino-acid transaminase (EC 2.6.1.42): Homo sapiens BCAT2 (O15382)
54. NAD+ + Coenzyme A + (S)-Methylmalonate semialdehyde <-> NADH + H+ + CO2 + Propanoyl-CoA
   methylmalonate-semialdehyde dehydrogenase (acylating) (EC 1.2.1.27): Rattus norvegicus Aldh6a1 (Q02253)
55. NAD+ + H2O + (S)-Methylmalonate semialdehyde <-> NADH + H+ + Methylmalonate
56. L-Alanine + (S)-Methylmalonate semialdehyde <-> Pyruvate + L-3-Amino-isobutanoate
57. Succinyl-CoA + Acetoacetate <-> Succinate + Acetoacetyl-CoA
   succinyl-CoA:acetate CoA-transferase (EC 2.8.3.18): Acetobacter aceti B3EY95
58. H2O + (S)-2-Methyl-3-oxopropanoyl-CoA <-> Coenzyme A + Methylmalonate
   (S)-methylmalonyl-CoA hydrolase (EC 3.1.2.17): Rattus norvegicus
59. NAD+ + H2O + (3R)-beta-Leucine <-> NADH + H+ + NH3 + 3-Oxo-4-methylpentanoate
60. L-Valine <-> (S)-Methylmalonate semialdehyde
61. Pyruvate + L-Valine <-> L-Alanine + alpha-Ketovaline
62. NAD+ + H2O + L-Valine <-> NADH + H+ + NH3 + alpha-Ketovaline
   valine dehydrogenase (NADP+) (EC 1.4.1.8): Streptomyces albus vdh (O69056); Streptomyces fradiae vdh (P40176)
   phenylalanine dehydrogenase (EC 1.4.1.20): Bacillus badius pdh (Q59224); Lysinibacillus sphaericus pdh (P23307)
63. ATP + Coenzyme A + Acetoacetate <-> Diphosphate + AMP + Acetoacetyl-CoA
   acetoacetate---CoA ligase (EC 6.2.1.16): Rattus norvegicus Aacs (Q9JMI1); Zoogloea ramigera
   cofactors: K+; Mg2+
64. 2 Acetyl-CoA <-> Coenzyme A + Acetoacetyl-CoA
   acetyl-CoA C-acetyltransferase (EC 2.3.1.9): Arabidopsis thaliana PED1 (Q56WD9); Candida tropicalis PACTA (Q12598); Clostridium acetobutylicum thlA (P45359); Enterococcus faecalis EF_1364 (Q835L3), mvaE (Q9FD70); Helianthus annuus; Homo sapiens ACAT1 (P24752); Rattus norvegicus Acat1 (P17764), Acat2 (Q5XI22); Rhizobium sp. (Cicer); Sus scrofa LCTHIO (Q9TUF6); Thermus thermophilus; Zoogloea ramigera
   acetyl-CoA C-acyltransferase (EC 2.3.1.16): Candida tropicalis P33290; Escherichia coli fadA (P21151), fadB (P21177); Helianthus annuus; Mycobacterium tuberculosis fadA5 (I6XHI4), fadA6 (I6XHJ3); Rattus norvegicus Acaa1b (P07871), Scp2 (P11915), Acaa2 (P13437), Acaa1a (P21775)
   [acyl-carrier-protein] S-acetyltransferase (EC 2.3.1.38): Streptomyces collinus
   activators (+): K+; KCl; NaCl
   cofactors: Mg2+
65. Acetyl-CoA + Propanoyl-CoA <-> Coenzyme A + 2-Methylacetoacetyl-CoA
   acetyl-CoA C-acetyltransferase (EC 2.3.1.9): Homo sapiens ACAT1 (P24752)
   activators (+): KCl; NaCl
66. NAD+ + Coenzyme A + 2-Methyl-3-oxopropanoate <-> NADH + H+ + CO2 + Propanoyl-CoA
   methylmalonate-semialdehyde dehydrogenase (acylating) (EC 1.2.1.27): Bacillus subtilis iolA (P42412)
67. CO2 + 2-(alpha-Hydroxyethyl)thiamine diphosphate <-> Pyruvate + Thiamine diphosphate
   pyruvate dehydrogenase (acetyl-transferring) (EC 1.2.4.1): Escherichia coli aceE (P0AFG8); Geobacillus stearothermophilus pdhA (P21873), pdhB (P21874); Homo sapiens PDHA1 (P08559), PDHB (P11177); Rattus norvegicus PDHB (P11177), Pdha2 (Q06437)
68. (S)-2-Aceto-2-hydroxybutanoate <-> (S)-2-Hydroxy-3-methyl-3-oxopentanoate
69. O2 + 2-Methylbutanoyl-CoA <-> 2 H2O + 2-Methylbut-2-enoyl-CoA
70. FAD + 2-Methylbutanoyl-CoA <-> FADH2 + 2-Methylbut-2-enoyl-CoA
   2-methylacyl-CoA dehydrogenase (EC 1.3.99.12): Rattus norvegicus Acadsb (P70584)
   With other acceptors (EC 1.3.99): Rattus norvegicus Acadsb (P70584)
   medium-chain-acyl-CoA dehydrogenase (EC 1.3.8.7): Homo sapiens ACADM (P11310)
   isovaleryl-CoA dehydrogenase (EC 1.3.8.4): Homo sapiens IVD (P26440)
   activators (+): Phenazine methosulfate
71. 2-Methylbutanoyl-CoA <-> Branched chain fatty acid
72. NAD+ + H2O + L-Isoleucine <-> NADH + H+ + NH3 + (R)-2-Oxo-3-methylpentanoate
   phenylalanine dehydrogenase (EC 1.4.1.20): Lysinibacillus sphaericus pdh (P23307)
73. H2O + L-Isoleucine + O2 <-> NH3 + H2O2 + 3-Methyl-2-oxopentanoate
   L-amino-acid oxidase (EC 1.4.3.2): Agkistrodon rhodostoma; Bungarus fasciatus; Daboia russelii G8XQX1, P0DI90, P86535; Naja kaouthia P0C2D4; Ophiophagus hannah
   cofactors: FAD
74. FAD + 3-Methylbutanoyl-CoA <-> FADH2 + 3-Methylcrotonyl-CoA
   isovaleryl-CoA dehydrogenase (EC 1.3.8.4): Homo sapiens IVD (P26440); Rattus norvegicus Ivd (P12007)
   activators (+): Electron-transferring flavoprotein; Phenazine methosulfate
75. 3-Methylbutanoyl-CoA <-> Branched chain fatty acid
76. O2 + 2-Methylpropanoyl-CoA <-> 2 H2O + 2-Methylprop-2-enoyl-CoA
77. FAD + 2-Methylpropanoyl-CoA <-> FADH2 + 2-Methylprop-2-enoyl-CoA
   With other acceptors (EC 1.3.99): Rattus norvegicus Acadsb (P70584)
   2-methylacyl-CoA dehydrogenase (EC 1.3.99.12): Rattus norvegicus
   activators (+): Phenazine methosulfate
78. 2-Methylpropanoyl-CoA <-> Branched chain fatty acid
79. 3-Oxo-4-methylpentanoate <-> Acetate + (R)-3-Methyl-2-oxobutanoate
80. H2O + 2-Methylprop-2-enoyl-CoA <-> (S)-3-Hydroxyisobutyryl-CoA
   enoyl-CoA hydratase (EC 4.2.1.17): Homo sapiens ECHS1 (P30084)
81. H2O + (S)-3-Hydroxyisobutyryl-CoA <-> Coenzyme A + (S)-3-Hydroxyisobutyrate
   3-hydroxyisobutyryl-CoA hydrolase (EC 3.1.2.4): Homo sapiens HIBCH (Q6NVY1); Rattus norvegicus
82. NAD+ + (S)-3-Hydroxyisobutyrate <-> NADH + H+ + (S)-Methylmalonate semialdehyde
   3-hydroxyisobutyrate dehydrogenase (EC 1.1.1.31): Rattus norvegicus Hibadh (P29266)
   2-hydroxymethylglutarate dehydrogenase (EC 1.1.1.291): Eubacterium barkeri